# 3-beta-D-glucosyl-D-glucose:phosphate alpha-D-glucosyltransferase
KEGG reaction R00953

[Equation]
Laminaribiose + Orthophosphate <=> D-Glucose + D-Glucose 1-phosphate

[Compounds]
Orthophosphate (C00009, H3PO4)
D-Glucose (C00031, C6H12O6)
D-Glucose 1-phosphate (C00103, C6H13O9P)
Laminaribiose (C02048, C12H22O11)

[Substrate-product pairs]
D-Glucose / Laminaribiose (RC00049)

[Enzymes]
laminaribiose phosphorylase (EC 2.4.1.31)

[Comment]
Same as: R06058

[Cross-references]
RHEA: 16620
